A mathematical model


Rules and equations
- d(V)/dt = 1 / Cm * (-Ina - Ik - Icl + I)
- d(n)/dt = phi * (alpha_n * (1 - n) - beta_n * n)
- d(h)/dt = phi * (alpha_h * (1 - h) - beta_h * h)
- alpha_n = 0.01 * (V + 34) / (1 - exp((-0.1) * (V + 34)))
- beta_n = 0.125 * exp((-(V + 44)) / 80)
- alpha_m = 0.1 * (V + 30) / (1 - exp((-0.1) * (V + 30)))
- beta_m = 4 * exp((-(V + 55)) / 18)
- alpha_h = 0.07 * exp((-(V + 44)) / 20)
- beta_h = 1 / (1 + exp((-0.1) * (V + 14)))
- m_inf = alpha_m / (alpha_m + beta_m)
- Kin = 158 - Nai
- Naout = 144 - 7 * (Nai - 18)
- E_k = 26.64 * log10(Ko / Kin)
- E_na = 26.64 * log10(Naout / Nai)
- Ina = g_na * m_inf * m_inf * m_inf * h * (V - E_na) + g_naL * (V - E_na)
- Ik = g_k * n * n * n * n * (V - E_k) + g_kL * (V - E_k)
- Icl = g_clL * (V - E_cl)
- t = time

Functions
- max(x, y) = {x if x > y; otherwise y}
- min(x, y) = {x if x < y; otherwise y}
- heav(x) = {0 if x < 0; 0.5 if x = 0; 1 if x > 0}
- mod(x, y) = {x - y * ceiling(x / y) if x < 0 xor y < 0; otherwise x - y * floor(x / y)}

Parameters
E_cl = -81.9386; Cm = 1; g_na = 100; g_naL = 0.0175; g_k = 40; g_kL = 0.05; g_ahp = 0.01; g_clL = 0.05; g_ca = 0.1; phi = 3; Ko = 4; Nai = 18
I = 0; V = -50; n = 0.08553; h = 0.96859

This is One_full_cell_fixed_Ko_and_Nai.ode (SBML model, repository matthiaskoenig/sbmlutils).



XPP model
This model was converted from XPP ode format to SBML using sbmlutils-0.1.5a6.
# # This is the one-cell model with fixed [K]o AND [Na]i used in # # E. Barreto and J.R. Cressman, "Ion Concentration Dynamics as a Mechanism for Neuronal Bursting", # Journal of Biological Physics 37, 361-373 (2011). # # Link to the paper: http://www.springerlink.com/content/v52215p195159211/ # Author-generated version available at: http://arxiv.org/abs/1012.3124 # # The variables are: # V=y[1]=V, the membrane voltage # n=y[2]=n, gating variable # h=y[3]=h, gating variable #
par E_cl=-81.93864549 par Cm=1.0, g_na=100.0, g_naL=0.0175, g_k=40.0, g_kL=0.05 par g_ahp=0.01, g_clL=0.05, g_ca=0.1, phi=3.0
par Ko=4.0, Nai=18.0, I=0.0
########
alpha_n=0.01*(V+34.0)/(1.0-exp(-0.1*(V+34.0))) beta_n=0.125*exp(-(V+44.0)/80.0) alpha_m=0.1*(V+30.0)/(1.0-exp(-0.1*(V+30.0))) beta_m=4.0*exp(-(V+55.0)/18.0) alpha_h=0.07*exp(-(V+44.0)/20.0) beta_h=1.0/(1.0+exp(-0.1*(V+14.0))) m_inf=alpha_m/(alpha_m+beta_m)
Kin=158.0-Nai Naout=144.0-7.0*(Nai-18.0) E_k=26.64*log((Ko/Kin)) E_na=26.64*log((Naout/Nai))
Ina=g_na*(m_inf*m_inf*m_inf)*h*(V-E_na)+g_naL*(V-E_na) Ik=(g_k*n*n*n*n)*(V-E_k)+g_kL*(V-E_k) Icl=g_clL*(V-E_cl)
# differential equations
V'=(1.0/Cm)*(-Ina-Ik-Icl+I) n'=phi*(alpha_n*(1-n)-beta_n*n) h'=phi*(alpha_h*(1-h)-beta_h*h)
####
init V=-50,n=0.08553,h=0.96859 @ TOTAL=1000,BOUND=10000 done
This file has been produced by sbmlutils.
Copyright © 2017 Matthias Koenig
Redistribution and use of any part of this model, with or without modification, are permitted provided that the following conditions are met:
Redistributions of this SBML file must retain the above copyright notice, this list of conditions and the following disclaimer.
Redistributions in a different form must reproduce the above copyright notice, this list of conditions and the following disclaimer in the documentation and/or other materials provided with the distribution.